Class: catalytic receptor

Ligands:
Endogenous: histatin 1 [HTN1] (agonist; human; PMID 35551916)
Endogenous: VEGFA [VEGFA] (non-selective; human)
Endogenous: VEGFC [VEGFC] (non-selective; human)
Endogenous: VEGFE [PDGFC] (non-selective; human)
Approved drug: ramucirumab (antibody, antagonist, selective; pKd 10.3; human; PMID 12917408)
Approved drug: ramucirumab (antibody, antagonist, selective; pIC50 9.0; human; PMID 12917408)
Approved drug: axitinib (inhibitor, inhibition; pKd 8.2; human; PMID 22037378)
Approved drug: axitinib (inhibitor, inhibition; pIC50 9.6; human; PMID 20869793)
Approved drug: cabozantinib (inhibitor, inhibition; pIC50 10.5; human; PMID 21926191)
Approved drug: catequentinib (inhibitor, inhibition, non-selective; pIC50 7.3; human)
Approved drug: erdafitinib (inhibitor, inhibition; pIC50 7.4; human)
Approved drug: famitinib (inhibitor, inhibition; pIC50 8.3; human; PMID 21028894)
Approved drug: fruquintinib (inhibitor, inhibition, selective; pIC50 7.6; human; PMID 25482937)
Approved drug: fruquintinib (inhibitor, inhibition, selective; pIC50 7.5; human; PMID 25482937)
Approved drug: infigratinib (inhibitor, inhibition; pIC50 6.7; human; PMID 21936542)
Approved drug: lazertinib (inhibitor, inhibition; pIC50 6.0; human)
Approved drug: lenvatinib (inhibitor, inhibition; pIC50 8.4; human; PMID 23098265)
Approved drug: nintedanib (inhibitor, inhibition; pIC50 7.7; human; PMID 18559524)
Approved drug: pazopanib (inhibitor, inhibition, family selective; pKd 7.8; human; PMID 22037378)
Approved drug: pazopanib (inhibitor, inhibition, family selective; pIC50 7.5; human; PMID 18620382)
Approved drug: pexidartinib (inhibitor, inhibition; pIC50 6.4; human; PMID 26222558)
Approved drug: pralsetinib (inhibitor, inhibition; pIC50 7.5; human; PMID 29657135)
Approved drug: regorafenib (inhibitor, inhibition; pIC50 7.9; human; PMID 21170960)
Approved drug: rivoceranib (inhibitor, inhibition; pIC50 9.0; human; PMID 21443688)
Approved drug: sorafenib (inhibitor, inhibition; pKd 7.2; human; PMID 22037378)
Approved drug: sorafenib (inhibitor, inhibition; pIC50 7.1; human; PMID 15466206)
Approved drug: sorafenib (inhibitor, inhibition; pIC50 7.1; human; PMID 21613405)
Approved drug: sunitinib (inhibitor, inhibition; pIC50 7.7; human; PMID 20570526)
Approved drug: surufatinib (inhibitor, inhibition; pIC50 7.7; human)
Approved drug: tivozanib (inhibitor, inhibition; pIC50 9.8; human; PMID 23098265)
Approved drug: vandetanib (inhibitor, inhibition; pIC50 8.0; human; PMID 15743202)
VEGFA [VEGFA] (agonist; pKd 8.0; human; PMID 31023826)
VEGFA [VEGFA] (agonist; pKd 9.6; human; PMID 31023826)
pulocimab (antibody, binding; pKd 10.0; human)
AEE788 (inhibitor, inhibition; pIC50 7.1; human; PMID 15256466)
AST-487 (inhibitor, inhibition; pIC50 6.8; human; PMID 17638907)
BIBF-1202 (inhibitor, inhibition; pKd 8.5; human; PMID 22037378)
BJ-2412 (inhibitor, inhibition, non-selective; human; PMID 27145715)
BMS-690514 (inhibitor, inhibition; pIC50 7.3; human; PMID 20166197)
BX-795 (inhibitor, inhibition; pIC50 6.0; human; PMID 15772071)
BX-912 (inhibitor, inhibition; pIC50 6.4; human; PMID 15772071)
CEP-11981 (inhibitor, inhibition; pIC50 8.4; human; PMID 22148921)
CP-547632 (inhibitor, inhibition; pIC50 8.0; human; PMID 14612527)
DMBI (inhibitor, inhibition; pIC50 6.1; mouse; PMID 10956210)
ENMD-2076 (inhibitor, inhibition; pIC50 7.4; human; PMID 19320489)
GSK2646264 (inhibitor, inhibition; pIC50 4.5; human; PMID 30249354)
Ki-20227 (inhibitor, inhibition; pIC50 7.9; human; PMID 17121910)
LY2874455 (inhibitor, inhibition; pIC50 8.1; human; PMID 21900693)
MK-2461 (inhibitor, inhibition; pIC50 7.4; human; PMID 20145145)
MLKL compound 1 (inhibitor, inhibition; pIC50 8.7; human; PMID 15990302)
OSI-930 (inhibitor, inhibition; pIC50 8.1; human; PMID 16424037)
PLX-4720 (inhibitor, inhibition; pKi 8.1; human; PMID 12538485)
PP121 (inhibitor, inhibition; pIC50 7.9; human; PMID 18849971)
RG-1530 (inhibitor, inhibition; pKd 7.8; human; PMID 20814247)
SU-14813 (inhibitor, inhibition; pIC50 7.3; human; PMID 16891463)
SU-14813 (inhibitor, inhibition; pKd 8.6; human; PMID 22037378)
SU11652 (inhibitor, inhibition; pIC50 7.6; human; PMID 12646019)
SU5402 (inhibitor, inhibition; pIC50 7.7; human; PMID 10602697)
VEGF receptor 2 kinase inhibitor I (inhibitor, inhibition, selective; pIC50 7.2; mouse; PMID 9651163)
VEGF receptor 2 kinase inhibitor II (inhibitor, inhibition; pIC50 7.2; human; PMID 10893303)
VEGF receptor 2 kinase inhibitor IV (inhibitor, inhibition; pIC50 7.7; human; PMID 12443771)
VEGF receptor tyrosine kinase inhibitor II (inhibitor, inhibition; pKi 7.8; human; PMID 17869515)
VEGF receptor tyrosine kinase inhibitor III (inhibitor, inhibition; pIC50 9.0; human; PMID 18077363)
ZM-306416 (inhibitor, inhibition; pIC50 7.0; human; PMID 10639280)
acrizanib (inhibitor, inhibition; pIC50 7.8; human; PMID 29400470)
altiratinib (inhibitor, inhibition, non-selective; pIC50 8.0; human)
brivanib (inhibitor, inhibition; pIC50 7.6; human; PMID 16570908)
canlitinib (inhibitor, inhibition; pIC50 9.4; human)
cediranib (inhibitor, inhibition; pIC50 9.0; human; PMID 15899831)
cediranib (inhibitor, inhibition; pKd 9.0; human; PMID 22037378)
cenisertib (inhibitor, inhibition; pIC50 7.0; human; PMID 22695126)
compound 13a [PMID: 23639540] (inhibitor, inhibition, non-selective; pIC50 8.8; human; PMID 23639540)
compound 19a [PMID: 30503936] (inhibitor, inhibition; pIC50 6.1; human; PMID 30503936)
compound 8h [PMID: 22765894] (inhibitor, inhibition; pIC50 8.4; human; PMID 22765894)
compound 8i [PMID: 22765894] (inhibitor, inhibition; pIC50 8.6; human; PMID 21613405)
compound 8i [PMID: 22765894] (inhibitor, inhibition, non-selective; pIC50 8.4; human; PMID 22765894)
compound T.14 (inhibitor, inhibition; human; PMID 30878834)
dorsomorphin (inhibitor, inhibition; pIC50 8.4; human; PMID 20932747)
dovitinib (inhibitor, inhibition; human; PMID 19113866, 15598814)
dual VEGFR/PARP inhibitor 14b (inhibitor, inhibition; pIC50 6.7; human; PMID 37616488)
eupatorin (inhibitor, inhibition; pKi 6.1; human)
fexagratinib (inhibitor, inhibition; pIC50 7.6; human)
foretinib (inhibitor, inhibition; pIC50 8.2-9.1; human; PMID 23098265)
glesatinib (inhibitor, inhibition; pIC50 8.0; human; PMID 18434145)
golvatinib (inhibitor, inhibition; pIC50 7.8; human; PMID 19832844)
henatinib (inhibitor, inhibition, non-selective; pIC50 7.6; human; PMID 21028894)
ibcasertib (inhibitor, inhibition; pIC50 8.1; human; PMID 28004478)
ilorasertib (inhibitor, inhibition; pIC50 8.7; human; PMID 22935731)
linifanib (inhibitor, inhibition, non-selective; pIC50 8.4; human; PMID 16648571)
lucitanib (inhibitor, inhibition; pIC50 8.4; human; PMID 22304225)
mivavotinib (inhibitor, inhibition; pIC50 6.9; human; PMID 27839918)
motesanib (inhibitor, inhibition; pIC50 8.5; human; PMID 23098265)
motesanib (inhibitor, inhibition; pKd 8.6; human; PMID 22037378)
ningetinib (inhibitor, inhibition; pIC50 7.4; human)
orantinib (inhibitor, inhibition; pIC50 6.2; human; PMID 19110422)
pamufetinib (inhibitor, inhibition; pKi 7.9; human; PMID 24140932)
pegdinetanib (inhibitor, inhibition; pKd 9.0; human; PMID 16720276)
resencatinib (inhibitor, inhibition; pIC50 7.7; human)
semaxanib (inhibitor, inhibition; pIC50 6.7; human; PMID 10882357)
sitravatinib (inhibitor, inhibition, non-selective; pIC50 8.3; human; PMID 26675259)
soxataltinib (inhibitor, inhibition; pIC50 8.2; human)
tafetinib (inhibitor, inhibition, non-selective; pIC50 8.3; human; PMID 21638122)
telatinib (inhibitor, inhibition; pIC50 7.0; human)
tesevatinib (inhibitor, inhibition; pIC50 8.8; human; PMID 17575237)
tinengotinib (inhibitor, inhibition; pIC50 8.6; human)
toceranib (inhibitor, inhibition; pKi 8.2; human; PMID 12091352)
vatalanib (inhibitor, inhibition; pIC50 7.7; human; PMID 16321531)
vatalanib (inhibitor, inhibition; pKd 7.2; human; PMID 22037378)

Target: kinase insert domain receptor
Family: Type IV RTKs: VEGF (vascular endothelial growth factor) receptor family
Genes: human KDR; mouse Kdr; rat Kdr